Target: CCNE2+CDK2
Organism: Homo sapiens
Identifier: complex of O96020_P24941

Regulation collected from pathway and interaction resources:
- CDC25A (M-phase inducer phosphatase 1) activates CCNE2+CDK2 [SIGNOR; PMID 11154267]
- CDKN1A (Cyclin-dependent kinase inhibitor 1) inhibits CCNE2+CDK2 [KEGG-MEDICUS, SIGNOR; PMID 11154267]
- CDKN1B (Cyclin-dependent kinase inhibitor 1B) inhibits CCNE2+CDK2 [KEGG-MEDICUS, SIGNOR; PMID 17409098]
- MAPK1 (Mitogen-activated protein kinase 1) activates CCNE2+CDK2 [SIGNOR; PMID 12359725]

Intercellular roles and location: intracellular